MNXR165238: reaction in the MetaNetX namespace

Reaction: erythromycin A + H2O = H(+) + hydrolyzed erythromycin A
Mass and charge balanced.
Compounds:
- erythromycin A (MNXM1363597; chebi:64268), C37H68NO13, charge 1, SMILES CC[C@H]1OC(=O)[C@H](C)[C@@H](O[C@H]2C[C@@](C)(OC)[C@@H](O)[C@H](C)O2)[C@H](C)[C@@H](O[C@@H]2O[C@H](C)C[C@H]([NH+](C)C)[C@H]2O)[C@](C)(O)C[C@@H](C)C(=O)[C@H](C)[C@@H](O)[C@]1(C)O
- H2O (WATER; mnx:WATER), H2O, charge 0, SMILES [H]O[H]
- H(+) (MNXM1; mnx:PROTON), H, charge 1, SMILES [H+]
- hydrolyzed erythromycin A (MNXM819603; metacycM:CPD-22696), C37H69NO14, charge 0, SMILES CC[C@H](O)[C@](C)(O)[C@H](O)[C@@H](C)C(=O)[C@H](C)C[C@@](C)(O)[C@H](O[C@@H]1O[C@H](C)C[C@H]([NH+](C)C)[C@H]1O)[C@@H](C)[C@H](O[C@H]1C[C@@](C)(OC)[C@@H](O)[C@H](C)O1)[C@@H](C)C(=O)[O-]
EC numbers: 3.1.1.M21

The same reaction in each source database:
- MetaCyc RXN-21071: erythromycin A + H2O => hydrolyzed erythromycin A + H+
